Organism: Citrifermentans bemidjiense (strain ATCC BAA-1014 / DSM 16622 / JCM 12645 / Bem) (Geobacter bemidjiensis)

Sub-pathway: D-glyceraldehyde 3-phosphate and glycerone phosphate from D-glucose
Step 2 of 4: Glucose-6-phosphate isomerase, gene pgi (Gbem_3417), UniProt B5EBB8, EC 5.3.1.9
  alpha-D-glucose 6-phosphate = beta-D-fructose 6-phosphate [RHEA:11816]
  Location: Cytoplasm
  Function: Catalyzes the reversible isomerization of glucose-6-phosphate to fructose-6-phosphate.
  Evidence for the pathway: by sequence model

Sub-pathway: D-glyceraldehyde 3-phosphate from glycerone phosphate
Step 1 of 1: Triosephosphate isomerase, gene tpiA (Gbem_2338), UniProt B5EF41, EC 5.3.1.1
  D-glyceraldehyde 3-phosphate = dihydroxyacetone phosphate [RHEA:18585]
  Location: Cytoplasm
  Evidence for the pathway: by sequence model

Sub-pathway: pyruvate from D-glyceraldehyde 3-phosphate
Step 2 of 5: Phosphoglycerate kinase, gene pgk (Gbem_2337), UniProt B5EF40, EC 2.7.2.3
  (2R)-3-phosphoglycerate + ATP = (2R)-3-phospho-glyceroyl phosphate + ADP [RHEA:14801]
  Location: Cytoplasm
  Evidence for the pathway: by sequence model
Step 3 of 5: 2,3-bisphosphoglycerate-dependent phosphoglycerate mutase, gene gpmA (Gbem_3501), UniProt B5EC38, EC 5.4.2.11
  (2R)-2-phosphoglycerate = (2R)-3-phosphoglycerate [RHEA:15901]
  Function: Catalyzes the interconversion of 2-phosphoglycerate and 3-phosphoglycerate.
  Evidence for the pathway: by sequence model
Step 4 of 5: Enolase, gene eno (Gbem_0996), UniProt B5EGF2, EC 4.2.1.11
  (2R)-2-phosphoglycerate = phosphoenolpyruvate + H2O [RHEA:10164]
  Cofactors: Mg(2+)
  Location: Cytoplasm. Secreted. Cell surface
  Evidence for the pathway: by sequence model

Pathway: glycolysis (carbohydrate degradation) in Citrifermentans bemidjiense (strain ATCC BAA-1014 / DSM 16622 / JCM 12645 / Bem) (Geobacter bemidjiensis).
